Curated chemical-gene interactions, Comparative Toxicogenomics Database
Organism: Oryctolagus cuniculus

Interactions in context:
- the compound binds to and results in increased activity of ADRA2A protein (PMID 8397342)

Effects on cell and tissue processes:
- the compound inhibits the reaction [1-Methyl-3-isobutylxanthine results in increased lipid catabolic process], in Adipocytes (PMID 7910434)

Compound: Brimonidine Tartrate (MeSH D000068438)
